PD 90780
organism not stated, Comparative Toxicogenomics Database, MeSH C096822

Interactions in context:
- PD 90780 inhibits the reaction [NGF protein binds to NGFR protein] (PMID 18842820)
